Organism: Homo sapiens
Category: Metabolite Pathway / Metabolic

Summary
Miglitol is a drug that is not metabolized by the human body as determined by current research and biotransformer analysis. Miglitol passes through the liver and is then excreted from the body mainly through the kidney.

Proteins
Solute carrier organic anion transporter family member 1B1 (SLCO1B1, Q9Y6L6)

Compounds and other labels in the diagram
Liver; Miglitol

References
PMID 29126136, PMID 10358072, PMID 10601278, PMID 10644574

Pathway: Miglitol Drug Metabolism (SMP0130763)